Organism: Rhizobium rhizogenes (Agrobacterium rhizogenes)

Member: Agropine synthesis reductase, gene mas1, UniProt P27874, EC 1.-.-.-
  Function: Reduces deoxy-fructosyl-glutamine to mannopine.
Member: Agropine synthesis reductase, gene mas1, UniProt P50201, EC 1.-.-.-
  Function: Reduces deoxy-fructosyl-glutamine to mannopine.
Regulator: Probable opine utilization operon repressor, gene opnR, UniProt P27872
  Function: Possible repressor for genes for mannityl-opine utilization and / or plasmid conjugative transfer.

Pathway: mannopine biosynthesis (opine metabolism) in Rhizobium rhizogenes (Agrobacterium rhizogenes).
